CRT 0066101
Rattus norvegicus, Comparative Toxicogenomics Database, MeSH C551536

Interactions in context:
- CRT 0066101 inhibits the reaction [Norepinephrine results in increased phosphorylation of MYL1 protein] (PMID 37963515)
- CRT 0066101 inhibits the reaction [Norepinephrine results in increased phosphorylation of PPP1R12A protein] (PMID 37963515)
- CRT 0066101 inhibits the reaction [Norepinephrine results in increased phosphorylation of PRKD1 protein] (PMID 37963515)

Effects on cell and tissue processes:
- CRT 0066101 inhibits the reaction [Norepinephrine results in increased actin filament polymerization], in Aorta (PMID 37963515)
- CRT 0066101 inhibits the reaction [[Norepinephrine results in increased vasoconstriction] which results in increased actin filament polymerization], in Aorta (PMID 37963515)
- CRT 0066101 results in increased negative regulation of blood pressure, in Arteries (PMID 37963515)
- CRT 0066101 inhibits the reaction [Norepinephrine results in increased vasoconstriction], in Aorta (PMID 37963515)
